MNXR148152: Nucleoside-2',3'-cyclic-phosphate 2'-nucleotidohydrolase

Reaction: 2',3'-Cyclic nucleotide + H2O = Nucleoside 2'-phosphate
Not balanced or not checked.
EC numbers: 3.1.4.37 (2',3'-cyclic-nucleotide 3'-phosphodiesterase)

The same reaction in each source database:
- ModelSEED rxn02453 (Nucleoside-2',3'-cyclic-phosphate 2'-nucleotidohydrolase; R03422): H2O + 2',3'-Cyclic nucleotide = H+ + Nucleoside 2'-phosphate
